(3R)-linalool biosynthesis

Organisms with evidence: Saccharomyces cerevisiae, Homo sapiens, Hevea brasiliensis, Penicillium aethiopicum, Arabidopsis thaliana, Methanothermobacter marburgensis str. Marburg, Mentha x piperita, Capsicum annuum, Artemisia annua, Escherichia coli str. K-12 substr. MG1655, Ips pini, Clarkia breweri, Aspergillus stellatus, Solanum lycopersicum, Picea abies, Mentha aquatica, Lavandula angustifolia, Zea mays
Source: MetaCyc

Identifier: PWY-7709
Synonyms: (R)-linalool biosynthesis
Pathway class: Aroma Compound Biosynthesis; Linalool Biosynthesis
Part of: superpathway of linalool biosynthesis
Expected taxonomic range: Magnoliopsida; Fungi
Key reactions: (R)-linalool synthase

Reaction steps:
1. prenyl diphosphate + isopentenyl diphosphate => geranyl diphosphate + diphosphate (EC 2.5.1.1; GPPSYN-RXN)
   enzyme: dimethylallyltransferase [Saccharomyces cerevisiae], encoded by FPP1 (YJL167W); located in cytoplasm
   enzyme: dimethylallyltransferase [Homo sapiens], encoded by FDPS (P14324); cofactors: Mg2+
   enzyme: geranyl pyrophosphate synthase [Hevea brasiliensis], encoded by hbgg (Q94ID7)
   enzyme: geranyl diphosphate synthase [Penicillium aethiopicum], encoded by VrtD (D7PHZ5)
   enzyme: geranylpyrophosphate synthase [Arabidopsis thaliana], encoded by GPPS (At2g34630); located in chloroplast
   enzyme: dimethylallyltranstransferase [Methanothermobacter marburgensis], encoded by idsA (MTBMA_c05390); activated by Mn2+ (allosteric), Mg2+ (allosteric)
   enzyme: geranyl pyrophosphate synthase [Mentha x piperita], encoded by GPPS-lsu (Q9SBR3) + GPPS-ssu (Q9SBR4); inhibited by zoledronate (competitive), pamidronate, minodronate (competitive), alendronate, herbicide 14A, risedronate
   enzyme: geranyl diphosphate synthase, gene not recorded (protein GPPS.SSU + GPPS.LSU)
   enzyme: geranyl diphosphate synthase, gene not recorded (protein stellata-2,6,19-triene synthase); cofactors: Mg2+
   enzyme: geranyl pyrophosphate synthase [Capsicum annuum], encoded by GGPPS (P80042)
   enzyme: dimethylallyltransferase [Homo sapiens], encoded by GGPS1 (O95749)
   enzyme: dimethylallyltranstransferase [Artemisia annua], encoded by FPS1 (CTI12_AA043570)
   enzyme: dimethylallyltranstransferase [Arabidopsis thaliana], encoded by FPS1 (At5g47770)
   enzyme: geranyl diphosphate synthase [Escherichia coli], encoded by ispA (b0421); cofactors: Mg2+; inhibited by iodoacetamide; located in cytosol
   enzyme: geranyl diphosphate synthase [Ips pini], encoded by GPPS (Q58GE8)
   enzyme: geranyl diphosphate synthase [Clarkia breweri], encoded by GPPS.LSU, GPPS.SSU
   enzyme: geranyl diphosphate synthase [Aspergillus stellatus], encoded by Stl-SS
2. geranyl diphosphate + H2O => (3R)-linalool + diphosphate (EC 4.2.3.26; 4.2.3.26-RXN)
   enzyme: linalool synthase, gene not recorded
   enzyme: (R)-linalool synthase [Solanum lycopersicum], encoded by MTS1 (Solyc01g105890); cofactors: Mg2+
   enzyme: (3R)-linalool synthase [Picea abies], encoded by TPS-Lin (Q675L2)
   enzyme: linalool synthase [Mentha aquatica], encoded by LinS (Q8H2B4); cofactors: Mg2+
   enzyme: (R)-linalool synthase [Lavandula angustifolia], encoded by LaLINS (Q2XSC5); cofactors: Mn2+
   enzyme: R-linalool synthase [Zea mays], encoded by TPS1 (GRMZM2G049538)
   enzyme: (R)-linalool synthase [Artemisia annua], encoded by QH1

Genes (21): FPP1, FDPS, hbgg, VrtD, GPPS, idsA, GPPS-lsu, GPPS-ssu, GGPPS, GGPS1, FPS1, ispA, GPPS.LSU, GPPS.SSU, Stl-SS, MTS1, TPS-Lin, LinS, LaLINS, TPS1, QH1
